bontoxilysin
EC 3.4.24.69
Class: Hydrolases > Acting on peptide bonds (peptidases) > Metalloendopeptidases
Also called: botulinum neurotoxin; BoNT

Reaction:
Limited hydrolysis of proteins of the neuroexocytosis apparatus, synaptobrevin (also known as neuronal vesicle-associated membrane protein, VAMP), synaptosome-associated protein of 25 kDa (SNAP25) or syntaxin. No detected action on small molecule substrates

Comment:
This zinc enzyme, produced by Clostridium botulinum, occurs as forms A-G that differ in specificity of action on the proteins of the neuroexocytosis apparatus [1-5]. The 150-kDa proenzymes of bontoxilysin are processed to disulfide-linked subunits of 100 and 50 kDa, the latter being responsible for the endopeptidase activities. Weakly inhibited by captopril, and phosphoramidon. Toxicity is due to action at the neuromuscular junctions that blocks release of acetylcholine, causing flaccid paralysis, in contrast to the spastic paralysis caused by tentoxilysin. In peptidase family M27 (tentoxilysin family)

Orthologs:
botulinum neurotoxin (boNT, K06011)

History:
EC 3.4.24.69 created 1995

References:
Schiavo G et al. Identification of the nerve terminal targets of botulinum neurotoxin serotypes A, D, and E. J Biol Chem 268:23784-7 (1993) PMID:8226912
Schiavo G et al. Botulinum neurotoxins serotypes A and E cleave SNAP-25 at distinct COOH-terminal peptide bonds. FEBS Lett 335:99-103 (1993) PMID:8243676
Schiavo G et al. Botulinum neurotoxin serotype F is a zinc endopeptidase specific for VAMP/synaptobrevin. J Biol Chem 268:11516-9 (1993) PMID:8505288
Schiavo G et al. Botulinum G neurotoxin cleaves VAMP/synaptobrevin at a single Ala-Ala peptide bond. J Biol Chem 269:20213-6 (1994) PMID:8051110
Montecucco C and Schiavo G. Mechanism of action of tetanus and botulinum neurotoxins. Mol Microbiol 13:1-8 (1994) PMID:7527117
Schiavo G and Montecucco C. Tetanus and botulism neurotoxins: isolation and assay. Methods Enzymol 248:643-52 (1995) PMID:7674951
